Oxyntomodulin analog
KEGG drug group DG03355

[Class]
- Antidiabetic agent

[Members]
- D10970  Pegapamodutide (USAN/INN)
- D11304  Cotadutide (USAN/INN)
- D11607  Efinopegdutide (USAN/INN)
- D12225  Mazdutide (USAN/INN)
- D12861  Pemvidutide (USAN/INN)
- D12898  Survodutide (USAN/INN)
